Organism: Listeria welshimeri serovar 6b (strain ATCC 35897 / DSM 20650 / CCUG 15529 / CIP 8149 / NCTC 11857 / SLCC 5334 / V8)

Sub-pathway: glutathione from L-cysteine and L-glutamate
Step 1 of 2: Glutathione biosynthesis bifunctional protein GshAB, gene gshAB (lwe2717), UniProt A0AMA3, EC 6.3.2.2, 6.3.2.3
  L-cysteine + L-glutamate + ATP = gamma-L-glutamyl-L-cysteine + ADP + phosphate + H(+) [RHEA:13285]
  gamma-L-glutamyl-L-cysteine + glycine + ATP = glutathione + ADP + phosphate + H(+) [RHEA:13557]
  Cofactors: Mg(2+), Mn(2+)
  Evidence for the pathway: by sequence model
Step 2 of 2: Glutathione biosynthesis bifunctional protein GshAB, gene gshAB (lwe2717), UniProt A0AMA3, EC 6.3.2.2, 6.3.2.3
  L-cysteine + L-glutamate + ATP = gamma-L-glutamyl-L-cysteine + ADP + phosphate + H(+) [RHEA:13285]
  gamma-L-glutamyl-L-cysteine + glycine + ATP = glutathione + ADP + phosphate + H(+) [RHEA:13557]
  Cofactors: Mg(2+), Mn(2+)
  Function: Synthesizes glutathione from L-glutamate and L-cysteine via gamma-L-glutamyl-L-cysteine.
  Evidence for the pathway: by sequence model

Pathway: glutathione biosynthesis (sulfur metabolism) in Listeria welshimeri serovar 6b (strain ATCC 35897 / DSM 20650 / CCUG 15529 / CIP 8149 / NCTC 11857 / SLCC 5334 / V8).
